ZNF484 (Homo sapiens): relations recorded in Comparative Toxicogenomics Database

ZNF484 is affected by CH-223191 [PMID 28655636]; N(alpha)-methyl-L-tryptophan [PMID 31054353]; Resveratrol [PMID 23557933]; benzo[a]pyrene [PMID 27901495]; copper(II) oxide [PMID 22077320]; doxorubicin [PMID 29803840]; urethane [PMID 28818685].